Causal activity model. Organism: Saccharomyces cerevisiae S288C.

1. activity of CSA1 [PMID 32553169]
   is causally upstream of or within step 2 (positive regulation of protein localization to spindle pole body) [PMID 32553169]

2. positive regulation of protein localization to spindle pole body
   happens during: meiotic metaphase I [PMID 32553169]
   input: CDC5 [PMID 32553169]
Other statements:
- CDC5 (active in mitotic spindle pole body) [PMID 32553169]
- CLB3 (active in lipid droplet) [PMID 32553169]

Gene products: CDC5, CLB3, CSA1

Model: PMID:32553169_CLB3_YPR174C